Reaction: NADH + (2E)-geranial + H(+) = nerol + NAD(+)
Mass and charge balanced.
Compounds:
- NADH (MNXM10; chebi:57945), C21H27N7O14P2, charge -2, SMILES NC(=O)C1=CN([C@@H]2O[C@H](COP(=O)([O-])OP(=O)([O-])OC[C@H]3O[C@@H](N4C=NC5=C4N=CN=C5N)[C@H](O)[C@@H]3O)[C@@H](O)[C@H]2O)C=CC1
- (2E)-geranial (MNXM1368412; chebi:16980), C10H16O, charge 0, SMILES CC(C)=CCC/C(C)=C/C=O
- H(+) (MNXM1; mnx:PROTON), H, charge 1, SMILES [H+]
- nerol (MNXM740317; chebi:29452), C10H18O, charge 0, SMILES CC(C)=CCC/C(C)=C\CO
- NAD(+) (MNXM8; chebi:57540), C21H26N7O14P2, charge -1, SMILES NC(=O)C1=CC=C[N+]([C@@H]2O[C@H](COP(=O)([O-])OP(=O)([O-])OC[C@H]3O[C@@H](N4C=NC5=C4N=CN=C5N)[C@H](O)[C@@H]3O)[C@@H](O)[C@H]2O)=C1

The same reaction in each source database:
- ModelSEED: NAD + Nerol = NADH + H+ + Geranial

Names: alcohol dehydrogenase [NAD(P)+]; ALCOHOL-DEHYDROGENASE-NADP+-RXN.c.metaexp.CPD-7978_GERANIAL_NAD_NADH; alcohol dehydrogenase [NAD(P)]; alcohol:NAD(P)+ oxidoreductase; aldehyde reductase (NADPH/NADH); retinal reductase; alcohol dehydrogenase [NAD(P)(+)]
EC numbers: 1.1.1.71 (alcohol dehydrogenase [NAD(P)(+)])
Source identifiers: ModelSEED rxn36166
MetaNetX MNXR181493
